A KEGG ortholog group

Pathways
  IgSF CAM signaling (map04517)

Diseases
  Charcot-Marie-Tooth disease (H00264)

The ortholog described above: myelin P2 protein
KEGG ortholog K24977
Symbol: PMP2

Genes in model organisms
  Homo sapiens (human): PMP2
  Mus musculus (house mouse): Pmp2
  Rattus norvegicus (rat): Pmp2

References
  Hayasaka K et al. Isolation and sequence determination of cDNA encoding P2 protein of human peripheral myelin. Biochem Biophys Res Commun 181:204-7 (1991) PMID:1720307
